# T-box(Thr) regulon

Organism: Pediococcus pentosaceus ATCC 25745
Source: RegPrecise 3
Regulator type: RNA regulatory element
Size: 1 genes in 1 operons
Method: comparative genomics reconstruction; positions are relative to the first gene's start codon

Regulated operons:
Operon thrS
  Element: TAAAACTTCCCACTT... at -196 (score 55.7)
  thrS (PEPE_0694): Threonyl-tRNA synthetase (EC 6.1.1.3)

Biological process: Amino acid metabolism
Effector: Thr-tRNA
Regulator family: RF00230
Regulog: T-box(Thr) - Lactobacillaceae
